RHEA:66528: O-(5'-adenylyl)-L-tyrosyl-[protein] + ATP = O-[5'-(adenylyl-(5'->3')-adenylyl)]-L-tyrosyl-[protein] + diphosphate

Participants:
- O-(5'-adenylyl)-L-tyrosyl-[protein]: GENERIC:13846; reactive part L-tyrosine-O-adenyl residue (CHEBI:83624)
- ATP [ATP(4−)]: CHEBI:30616; formula C10H12N5O13P3, charge -4; SMILES Nc1ncnc2c1ncn2[C@@H]1O[C@H](COP(=O)([O-])OP(=O)([O-])OP(=O)([O-])[O-])[C@@H](O)[C@H]1O
- O-[5'-(adenylyl-(5'->3')-adenylyl)]-L-tyrosyl-[protein]: GENERIC:17046; reactive part O-[5'-(adenyl-(5'->3')-adenyl)]-L-tyrosine residue (CHEBI:167160)
- diphosphate [diphosphate(3−)]: CHEBI:33019; formula HO7P2, charge -3; SMILES O=P([O-])([O-])OP(=O)([O-])O
Reaction SMILES (left to right): *N[C@@H](CC1=CC=C(OP(=O)([O-])OC[C@H]2O[C@@H](N3/C=N\C4=C(N)N=CN=C43)[C@H](O)[C@@H]2O)C=C1)C(*)=O.NC1=NC=NC2=C1N=CN2[C@@H]1O[C@H](COP(=O)([O-])OP(=O)([O-])OP(=O)([O-])[O-])[C@@H](O)[C@H]1O>>*N[C@@H](CC1=CC=C(OP(=O)([O-])OC[C@H]2O[C@@H](N3/C=N\C4=C(N)N=CN=C43)[C@H](O)[C@@H]2OP(=O)([O-])OC[C@H]2O[C@@H](N3/C=N\C4=C(N)N=CN=C43)[C@H](O)[C@@H]2O)C=C1)C(*)=O.O=P([O-])([O-])OP(=O)([O-])O
Status: approved, chemically balanced.

Enzymes curated in Swiss-Prot (14 proteins, 5 organisms):
- Aphanizomenon flos-aquae (strain 2012/KM1/D3): mntA, Protein adenylyltransferase MntA (A0A0B0QJN8; experimental; PMID:33290744)
- Shewanella oneidensis (strain ATCC 700550 / JCM 31522 / CIP 106686 / LMG 19005 / NCIMB 14063 / MR-1): mntA, Protein adenylyltransferase MntA (Q8ECH7; experimental; PMID:33045733)
- Haemophilus influenzae (strain ATCC 51907 / DSM 11121 / KW20 / Rd): mntA, Probable protein adenylyltransferase MntA (P43933; by similarity)
- Methanocaldococcus jannaschii (strain ATCC 43067 / DSM 2661 / JAL-1 / JCM 10045 / NBRC 100440) (Methanococcus jannaschii): MJ0126, Putative protein adenylyltransferase MJ0126 (Q57590; by similarity); MJ0128, Putative protein adenylyltransferase MJ0128 (Q57592; by similarity); MJ0141, Putative protein adenylyltransferase MJ0141 (Q57606; by similarity); MJ0435, Putative protein adenylyltransferase MJ0435 (Q57877; by similarity); MJ0604, Putative protein adenylyltransferase MJ0604 (Q58021; by similarity); MJ1215, Putative protein adenylyltransferase MJ1215 (Q58612; by similarity); MJ1217, Putative protein adenylyltransferase MJ1217 (Q58614; by similarity); MJ1305, Putative protein adenylyltransferase MJ1305 (Q58701; by similarity); MJ1379, Putative protein adenylyltransferase MJ1379 (Q58774; by similarity); MJ1547, Putative protein adenylyltransferase MJ1547 (Q58942; by similarity)
- Thermococcus cleftensis: mntA, Protein adenylyltransferase MntA (I3ZRF1; by similarity)

Literature: PMID:33290744, PMID:33045733
